Organism: Homo sapiens

Regulation collected from pathway and interaction resources:
BCL6 (B-cell lymphoma 6 protein) acts on [this gene product] [ACSN, BioGRID, HINT, HPRD, Lit-BM-17, SPIKE; PMID 15509806, 20673124, 15004558, 10898795, 18280243, 23911289, 20807888, 26496610, 16713569]
AR (Androgen receptor) regulates transcription of [this gene product] [HTRIdb; PMID 20610535]
PRDM14 (PR domain zinc finger protein 14) regulates transcription of [this gene product] [PAZAR, ReMap, DoRothEA confidence B; PMID 20953172]
Small molecules without a cited paper, each acts on [this gene product]: 126941 [CancerDrugsDB]
Binding partners, no direction known: CPNE1 [HPRD, SPIKE; PMID 12522145, 16713569]; CPNE2 [HPRD, SPIKE; PMID 12522145, 16713569]; CPNE4 [HPRD, SPIKE; PMID 12522145, 16713569]; HDAC4 [HPRD, SPIKE; PMID 10898795, 16713569]; HDAC6 [HPRD, SPIKE; PMID 10898795, 16713569]; KDM2B [HINT, IntAct; PMID 16943429, 26496610]; MLLT3 [DIP, HINT, HPRD, SPIKE; PMID 23260655, 12776190, 32954361, 16713569]; PCGF1 [DIP, HINT, IntAct, Lit-BM-17; PMID 23523425, 16943429, 26496610, 27505670, 33961781, 22325352, 26687479, 27705803]; PCGF3 [HINT, Lit-BM-17; PMID 23523425, 27705803]; SP1 [HPRD, Lit-BM-17; PMID 15878880]; USP7 [HINT, HPRD, IntAct, Lit-BM-17, SPIKE; PMID 26496610, 35271311, 36243803, 16713569, 26687479]

Intercellular roles and location: intracellular

Target: BCOR
Identifier: Q6W2J9
Protein name: BCL-6 corepressor